Reaction: (2E,6E)-farnesyl-diphosphate diphosphate-lyase [(E)-beta-farnesene-forming]
KEGG reaction R08695
Also called: trans,trans-farnesyl-diphosphate diphosphate-lyase (beta-farnesene-forming)

Equation:
trans,trans-Farnesyl diphosphate <=> beta-Farnesene + Diphosphate

Compounds:
- Diphosphate (C00013, H4P2O7)
- trans,trans-Farnesyl diphosphate (C00448, C15H28O7P2)
- beta-Farnesene (C09666, C15H24)

Substrate-product pairs:
- trans,trans-Farnesyl diphosphate / beta-Farnesene (RC00637)

Pathways:
- Sesquiterpenoid and triterpenoid biosynthesis (map00909)
- Biosynthesis of secondary metabolites (map01110)

Enzymes:
- beta-farnesene synthase (EC 4.2.3.47)

Orthologs:
- epi-isozizaene 5-monooxygenase / beta-farnesene synthase (CYP170A, K12645)
- beta-farnesene/exo-alpha-bergamotene synthase (TPS10, K14174)
- acyclic sesquiterpene synthase (K15793)
- beta-farnesene synthase (CJFS, K22064)

Cross-references:
- RHEA: 27428
